Lats-IN-1 protects cardiac function and promotes regeneration after myocardial infarction by targeting the hippo pathway
Lats-IN-1 protects cardiac function and promotes regeneration after myocardial infarction by targeting the hippo pathway. Hua Shen, et al. Front Pharmacol. 2024;15(NA). PMC11484033, F6

Schematic of the hippo signaling pathway and the modulatory role of Lats-IN-1

Possible Homo sapiens genes, matched automatically to the figure's text: MST1, LATS2, LATS1
